One subsystem of OptFlux repository model iRP911, a genome-scale metabolic model of an organism that the file does not name: 176 reactions.
The model file names no subsystems; reactions are grouped by the subsystem or pathway that their identifiers have in BiGG, VMH, KEGG or MetaCyc, so a group may be only a fragment of its pathway.

reaction | equation | compartment | EC | gene rule | PMID
R-0116 | tRNA(Val) [external_Species] + ATP [cytosol] + L-valine [cytosol] → AMP [cytosol] + diphosphate [cytosol] + L-valyl-tRNA(Val) [cytosol] | several | - | - | -
R-0117 | tRNA(Leu) [external_Species] + ATP [cytosol] + L-leucine [cytosol] → AMP [cytosol] + diphosphate [cytosol] + L-leucyl-tRNA(Leu) [cytosol] | several | - | - | -
R-0118 | tRNA(Ile) [external_Species] + ATP [cytosol] + L-isoleucine [cytosol] → AMP [cytosol] + diphosphate [cytosol] + L-isoleucyl-tRNA(Ile) [cytosol] | several | - | - | -
R-0153 | (1,4-beta-D-glucosyl)(n) [external_Species] + UDP-glucose [cytosol] → (1,4-beta-D-glucosyl)(n+1) [cytosol] + UDP [cytosol] | several | - | - | -
R-0154 | (1,4-alpha-D-glucosyl)(n) [external_Species] + ADP-glucose [cytosol] ⇌ (1,4-alpha-D-glucosyl)(n+1) [cytosol] + ADP [cytosol] | several | - | - | -
R-0187 | tRNA(Tyr) [external_Species] + ATP [cytosol] + L-tyrosine [cytosol] → AMP [cytosol] + diphosphate [cytosol] + L-tyrosyl-tRNA(Tyr) [cytosol] | several | - | - | -
R-0188 | tRNA(Phe) [external_Species] + ATP [cytosol] + L-phenylalanine [cytosol] → AMP [cytosol] + diphosphate [cytosol] + L-phenylalanyl-tRNA(Phe) [cytosol] | several | - | - | -
R-0204 | tRNA(Met) [external_Species] + ATP [cytosol] + L-methionine [cytosol] → AMP [cytosol] + diphosphate [cytosol] + L-methionyl-tRNA(Met) [cytosol] | several | - | - | -
R-0215 | tRNA(Lys) [external_Species] + ATP [cytosol] + L-lysine [cytosol] → AMP [cytosol] + diphosphate [cytosol] + L-lysyl-tRNA(Lys) [cytosol] | several | - | - | -
R-0222 | tRNA(His) [external_Species] + ATP [cytosol] + L-histidine [cytosol] → AMP [cytosol] + diphosphate [cytosol] + L-histidyl-tRNA(His) [cytosol] | several | - | - | -
R-0258 | tRNA(Thr) [external_Species] + ATP [cytosol] + L-threonine [cytosol] → AMP [cytosol] + diphosphate [cytosol] + L-threonyl-tRNA(Thr) [cytosol] | several | - | - | -
R-0259 | tRNA(Ser) [external_Species] + ATP [cytosol] + L-serine [cytosol] → AMP [cytosol] + diphosphate [cytosol] + L-seryl-tRNA(Ser) [cytosol] | several | - | - | -
R-0262 | tRNA(Gly) [external_Species] + ATP [cytosol] + glycine [cytosol] → AMP [cytosol] + diphosphate [cytosol] + glycyl-tRNA(Gly) [cytosol] | several | - | - | -
R-0408 | tRNA(Cys) [external_Species] + ATP [cytosol] + L-cysteine [cytosol] → AMP [cytosol] + diphosphate [cytosol] + L-cysteinyl-tRNA(Cys) [cytosol] | several | - | - | -
R-0416 | tRNA(Pro) [external_Species] + ATP [cytosol] + L-proline [cytosol] → AMP [cytosol] + diphosphate [cytosol] + L-prolyl-tRNA(Pro) [cytosol] | several | - | - | -
R-0417 | tRNA(Arg) [external_Species] + ATP [cytosol] + L-arginine [cytosol] → AMP [cytosol] + diphosphate [cytosol] + L-arginyl-tRNA(Arg) [cytosol] | several | - | - | -
R-0443 | phosphate [cytosol] + ADP [cytosol] + 4 H+ [periplasm] → H2O [cytosol] + ATP [cytosol] + 4 H+ [cytosol] | several | - | - | -
R-0448 | NADH [cytosol] + NADP+ [cytosol] + H+ [periplasm] → H+ [cytosol] + NAD+ [cytosol] + NADPH [cytosol] | several | - | - | -
R-0506 | 7,8-dihydromethanopterin [external_Species] + H+ [cytosol] + NADPH [cytosol] → NADP+ [cytosol] + tetrahydromethanopterin [cytosol] | several | - | - | -
R-0553 | tRNA(Trp) [external_Species] + ATP [cytosol] + L-tryptophan [cytosol] → AMP [cytosol] + diphosphate [cytosol] + L-tryptophyl-tRNA(Trp) [cytosol] | several | - | - | -
R-0560 | H2O [cytosol] + ATP [cytosol] + K+ [periplasm] → phosphate [cytosol] + ADP [cytosol] + K+ [cytosol] | several | - | - | -
R-0584 | (S)-adenosyl-L-methionine [cytosol] + 7-keto-8-aminopelargonate [cytosol] → (S)-adenosyl-4-methylthio-2-oxobutanoate [external_Species] + 7,8-diaminopelargonate [cytosol] | several | - | - | -
R-0673 | N-acetylmuramoyl-L-alanyl-D-glutamyl-meso-2,6-diaminopimelyl-D-alanyl-D-alanine-diphosphoundecaprenyl-N-acetylglucosamine [cytosol] + diphosphoundecaprenyl-[GlcNAc-MurNAc-pentapeptide](n) [external_Species] + H+ [cytosol] → diphosphoundecaprenyl-[GlcNAc-MurNAc-pentapeptide](n+1) [cytosol] + di-trans,poly-cis-undecaprenyl-diphosphate [cytosol] | several | - | - | -
R-0724 | H2O [cytosol] + diphosphate [cytosol] + H+ [cytosol] → 2 phosphate [cytosol] + H+ [periplasm] | several | - | - | -
R-5001 | methanol [extracellular space] ⇌ methanol [periplasm] | several | - | - | -
R-0001 | 2 oxidized-cytochrome-c [cytosol] + methanol [periplasm] → 2 reduced-cytochrome-c [cytosol] + formaldehyde [periplasm] + 2 H+ [periplasm] | several | - | - | -
R-5002 | formaldehyde [periplasm] ⇌ formaldehyde [cytosol] | several | - | - | -
R-5007 | formaldehyde [extracellular space] ⇌ formaldehyde [periplasm] | several | - | - | -
R-1009 | 2 oxidized-cytochrome-c [cytosol] + formaldehyde [periplasm] → 2 reduced-cytochrome-c [cytosol] + formate [periplasm] + 2 H+ [periplasm] | several | - | - | -
R-0095 | 2 oxidized-cytochrome-c [cytosol] + formate [periplasm] → 2 reduced-cytochrome-c [cytosol] + CO2 [periplasm] + 2 H+ [periplasm] | several | - | - | -
R-0444 | 4 H+ [cytosol] + 0.5 O2 [cytosol] + 2 reduced-cytochrome-c [cytosol] → H2O [cytosol] + 2 oxidized-cytochrome-c [cytosol] + 2 H+ [periplasm] | several | - | - | -
R-0143 | 2 oxidized-cytochrome-c [cytosol] + D-gluconate [periplasm] → 2 reduced-cytochrome-c [cytosol] + 2-dehydro-D-gluconate [periplasm] + 2 H+ [periplasm] | several | - | - | -
R-0605 | 2 oxidized-cytochrome-c [cytosol] + ethanol [periplasm] ⇌ 2 reduced-cytochrome-c [cytosol] + acetaldehyde [periplasm] + 2 H+ [periplasm] | several | - | - | -
R-5111 | acetaldehyde [periplasm] ⇌ acetaldehyde [cytosol] | several | - | - | -
R-0697 | 2 H+ [cytosol] + 2 reduced-cytochrome-c [cytosol] + H2O2 [periplasm] → 2 oxidized-cytochrome-c [cytosol] + 2 H2O [periplasm] | several | - | - | -
R-0147 | 2 oxidized-cytochrome-c [cytosol] + D-glucose [periplasm] → 2 reduced-cytochrome-c [cytosol] + glucono-d-lactone [periplasm] + 2 H+ [periplasm] | several | - | - | -
R-1008 | 8 oxidized-cytochrome-c [cytosol] + 5 H2O [periplasm] + thiosulfate [periplasm] ⇌ 8 reduced-cytochrome-c [cytosol] + 10 H+ [periplasm] + 2 SO42- [periplasm] | several | - | - | -
R-5033 | SO42- [extracellular space] ⇌ SO42- [periplasm] | several | - | - | -
R-5034 | Na+ [periplasm] + SO42- [periplasm] → Na+ [cytosol] + SO42- [cytosol] | several | - | - | -
R-5037 | H2O [cytosol] + ATP [cytosol] + SO42- [periplasm] → phosphate [cytosol] + SO42- [cytosol] + ADP [cytosol] | several | - | - | -
R-0446 | 2 oxidized-cytochrome-c [cytosol] + UQH2 [cytosol] → UQ [cytosol] + 2 reduced-cytochrome-c [cytosol] + 2 H+ [periplasm] | several | - | - | -
R-0447 | UQ [cytosol] + 5 H+ [cytosol] + NADH [cytosol] → NAD+ [cytosol] + UQH2 [cytosol] + 4 H+ [periplasm] | several | - | - | -
R-0445 | 4 H+ [cytosol] + 0.5 O2 [cytosol] + UQH2 [cytosol] → H2O [cytosol] + UQ [cytosol] + 4 H+ [periplasm] | several | - | - | -
R-0606 | 4 H+ [cytosol] + O2 [cytosol] + 2 UQH2 [cytosol] → 2 H2O [cytosol] + 2 UQ [cytosol] + 4 H+ [periplasm] | several | - | - | -
R-0738 | UQH2 [cytosol] + NO3- [periplasm] → UQ [cytosol] + 2 H+ [periplasm] + NO2- [periplasm] | several | - | - | -
R-1010 | 2 oxidized-cytochrome-c [cytosol] + D-arabinose [periplasm] → 2 reduced-cytochrome-c [cytosol] + 2 H+ [periplasm] + D-arabinono-1,4-lactone [periplasm] | several | - | - | -
R-1011 | 2 oxidized-cytochrome-c [cytosol] + L-arabinose [periplasm] → 2 reduced-cytochrome-c [cytosol] + 2 H+ [periplasm] + L-arabinono-1,4-lactone [periplasm] | several | - | - | -
R-1014 | 2 oxidized-cytochrome-c [cytosol] + L-lyxose [periplasm] → 2 reduced-cytochrome-c [cytosol] + 2 H+ [periplasm] + L-lyxono-1,4-lactone [periplasm] | several | - | - | -
R-1016 | 2 oxidized-cytochrome-c [cytosol] + D-xylose [periplasm] → 2 reduced-cytochrome-c [cytosol] + 2 H+ [periplasm] + D-xylono-1,4-lactone [periplasm] | several | - | - | -
R-1018 | 2 oxidized-cytochrome-c [cytosol] + D-ribose [periplasm] → 2 reduced-cytochrome-c [cytosol] + 2 H+ [periplasm] + D-ribono-1,4-lactone [periplasm] | several | - | - | -
R-1020 | 2 oxidized-cytochrome-c [cytosol] + 2-deoxy-D-ribose [periplasm] → 2 reduced-cytochrome-c [cytosol] + 2 H+ [periplasm] + 2-deoxy-D-ribono-1,4-lactone [periplasm] | several | - | - | -
R-1022 | 2 oxidized-cytochrome-c [cytosol] + 3-O-b-D-galactopyranosyl-D-arabinose [periplasm] → 2 reduced-cytochrome-c [cytosol] + 2 H+ [periplasm] + 3-O-b-D-galactopyranosyl-D-arabinono-1,4-lactone [periplasm] | several | - | - | -
R-1025 | 2 oxidized-cytochrome-c [cytosol] + reduced-amicyanin [periplasm] → 2 reduced-cytochrome-c [cytosol] + oxidized-amicyanin [periplasm] | several | - | - | -
R-1032 | 4 oxidized-cytochrome-c [cytosol] + 1,2-propanediol [periplasm] → 4 reduced-cytochrome-c [cytosol] + 4 H+ [periplasm] + (S)-lactate [periplasm] | several | - | - | -
R-5118 | (S)-lactate [extracellular space] ⇌ (S)-lactate [periplasm] | several | - | - | -
R-5119 | (S)-lactate [periplasm] → (S)-lactate [cytosol] | several | - | - | -
R-5020 | formate [extracellular space] ⇌ formate [periplasm] | several | - | - | -
R-5021 | formate [periplasm] → formate [cytosol] | several | - | - | -
R-5023 | formate [cytosol] + oxalate [periplasm] → oxalate [cytosol] + formate [periplasm] | several | - | - | -
R-5003 | CO2 [extracellular space] ⇌ CO2 [periplasm] | several | - | - | -
R-5004 | CO2 [periplasm] ⇌ CO2 [cytosol] | several | - | - | -
R-5005 | O2 [extracellular space] ⇌ O2 [periplasm] | several | - | - | -
R-5006 | O2 [periplasm] ⇌ O2 [cytosol] | several | - | - | -
R-5008 | phosphate [extracellular space] ⇌ phosphate [periplasm] | several | - | - | -
R-5009 | H2O [cytosol] + ATP [cytosol] + phosphate [periplasm] → 2 phosphate [cytosol] + ADP [cytosol] | several | - | - | -
R-5010 | NH3 [extracellular space] ⇌ NH3 [periplasm] | several | - | - | -
R-5011 | H+ [periplasm] + NH3 [periplasm] ⇌ H+ [cytosol] + NH3 [cytosol] | several | - | - | -
R-5012 | succinate [extracellular space] ⇌ succinate [periplasm] | several | - | - | -
R-5013 | succinate [periplasm] → succinate [cytosol] | several | - | - | -
R-5014 | fumarate [extracellular space] ⇌ fumarate [periplasm] | several | - | - | -
R-5015 | fumarate [periplasm] → fumarate [cytosol] | several | - | - | -
R-5016 | citrate [extracellular space] ⇌ citrate [periplasm] | several | - | - | -
R-5017 | citrate [periplasm] → citrate [cytosol] | several | - | - | -
R-5018 | glycolate [extracellular space] ⇌ glycolate [periplasm] | several | - | - | -
R-5019 | glycolate [periplasm] → glycolate [cytosol] | several | - | - | -
R-5022 | oxalate [extracellular space] ⇌ oxalate [periplasm] | several | - | - | -
R-5024 | acetate [extracellular space] ⇌ acetate [periplasm] | several | - | - | -
R-5025 | acetate [periplasm] → acetate [cytosol] | several | - | - | -
R-5026 | D-gluconate [extracellular space] ⇌ D-gluconate [periplasm] | several | - | - | -
R-5027 | D-gluconate [periplasm] → D-gluconate [cytosol] | several | - | - | -
R-5028 | putrescine [extracellular space] ⇌ putrescine [periplasm] | several | - | - | -
R-5029 | H2O [cytosol] + ATP [cytosol] + putrescine [periplasm] → phosphate [cytosol] + ADP [cytosol] + putrescine [cytosol] | several | - | - | -
R-5030 | 2-oxoglutarate [extracellular space] ⇌ 2-oxoglutarate [periplasm] | several | - | - | -
R-5031 | 2-oxoglutarate [periplasm] → 2-oxoglutarate [cytosol] | several | - | - | -
R-5032 | H+ [periplasm] + phosphate [periplasm] → phosphate [cytosol] + H+ [cytosol] | several | - | - | -
R-5035 | Na+ [extracellular space] ⇌ Na+ [periplasm] | several | - | - | -
R-5036 | thiosulfate [extracellular space] ⇌ thiosulfate [periplasm] | several | - | - | -
R-5038 | H2O [cytosol] + ATP [cytosol] + thiosulfate [periplasm] → phosphate [cytosol] + ADP [cytosol] + thiosulfate [cytosol] | several | - | - | -
R-5039 | Na+ [cytosol] + 2 H+ [periplasm] → 2 H+ [cytosol] + Na+ [periplasm] | several | - | - | -
R-5041 | NO3- [extracellular space] ⇌ NO3- [periplasm] | several | - | - | -
R-5040 | H2O [cytosol] + ATP [cytosol] + NO3- [periplasm] → phosphate [cytosol] + ADP [cytosol] + NO3- [cytosol] | several | - | - | -
R-5042 | L-glutamate [extracellular space] ⇌ L-glutamate [periplasm] | several | - | - | -
R-5045 | H2O [cytosol] + ATP [cytosol] + L-glutamate [periplasm] → phosphate [cytosol] + ADP [cytosol] + L-glutamate [cytosol] | several | - | - | -
R-0396 | tRNA(Glu) [external_Species] + ATP [cytosol] + L-glutamate [cytosol] → AMP [cytosol] + diphosphate [cytosol] + L-glutamyl-tRNA(Glu) [cytosol] | several | - | - | -
R-0541 | tRNA(Gln) [external_Species] + ATP [cytosol] + L-glutamate [cytosol] → L-glutamyl-tRNA(Gln) [cytosol] + AMP [cytosol] + diphosphate [cytosol] | several | - | - | -
R-5043 | L-aspartate [extracellular space] ⇌ L-aspartate [periplasm] | several | - | - | -
R-5044 | H2O [cytosol] + ATP [cytosol] + L-aspartate [periplasm] → phosphate [cytosol] + ADP [cytosol] + L-aspartate [cytosol] | several | - | - | -
R-0434 | tRNA(Asp) [external_Species] + ATP [cytosol] + L-aspartate [cytosol] → AMP [cytosol] + diphosphate [cytosol] + L-aspartyl-tRNA(Asp) [cytosol] | several | - | - | -
R-0542 | tRNA(Asn) [external_Species] + ATP [cytosol] + L-aspartate [cytosol] → AMP [cytosol] + diphosphate [cytosol] + L-aspartyl-tRNA(Asn) [cytosol] | several | - | - | -
R-5046 | H2O [extracellular space] ⇌ H2O [periplasm] | several | - | - | -
R-5047 | H2O [periplasm] ⇌ H2O [cytosol] | several | - | - | -
R-5048 | ethanolamine [extracellular space] ⇌ ethanolamine [periplasm] | several | - | - | -
R-5049 | ethanolamine [periplasm] ⇌ ethanolamine [cytosol] | several | - | - | -
R-5050 | (S)-malate [extracellular space] ⇌ (S)-malate [periplasm] | several | - | - | -
R-5051 | (S)-malate [periplasm] → (S)-malate [cytosol] | several | - | - | -
R-5052 | pyruvate [extracellular space] ⇌ pyruvate [periplasm] | several | - | - | -
R-5053 | pyruvate [periplasm] → pyruvate [cytosol] | several | - | - | -
R-5055 | D-glucose [extracellular space] ⇌ D-glucose [periplasm] | several | - | - | -
R-5056 | D-ribose [extracellular space] ⇌ D-ribose [periplasm] | several | - | - | -
R-5058 | 2-deoxy-D-ribose [extracellular space] ⇌ 2-deoxy-D-ribose [periplasm] | several | - | - | -
R-5061 | 5-dehydro-D-gluconate [extracellular space] ⇌ 5-dehydro-D-gluconate [periplasm] | several | - | - | -
R-5060 | 5-dehydro-D-gluconate [periplasm] → 5-dehydro-D-gluconate [cytosol] | several | - | - | -
R-0992 | 2 glutathione [cytosol] + H2O2 [periplasm] → glutathione-disulfide [cytosol] + 2 H2O [periplasm] | several | - | - | -
R-0993 | phosphate [cytosol] + 5'-deoxyadenosine [cytosol] ⇌ 5'-deoxyribose-1-phosphate [external_Species] + adenine [cytosol] | several | - | - | -
R-5062 | Co2+ [extracellular space] ⇌ Co2+ [periplasm] | several | - | - | -
R-5063 | Co2+ [periplasm] → Co2+ [cytosol] | several | - | - | -
R-5083 | H2O [cytosol] + ATP [cytosol] + Co2+ [cytosol] → phosphate [cytosol] + ADP [cytosol] + Co2+ [periplasm] | several | - | - | -
R-5064 | H+ [extracellular space] ⇌ H+ [periplasm] | several | - | - | -
R-5065 | H2O2 [extracellular space] ⇌ H2O2 [periplasm] | several | - | - | -
R-5066 | H2O2 [periplasm] ⇌ H2O2 [cytosol] | several | - | - | -
R-5068 | Fe2+ [extracellular space] ⇌ Fe2+ [periplasm] | several | - | - | -
R-5067 | H2O [cytosol] + ATP [cytosol] + Fe2+ [periplasm] → phosphate [cytosol] + ADP [cytosol] + Fe2+ [cytosol] | several | - | - | -
R-5082 | H+ [periplasm] + Fe2+ [periplasm] → Fe2+ [cytosol] + H+ [cytosol] | several | - | - | -
R-5070 | molybdate [extracellular space] ⇌ molybdate [periplasm] | several | - | - | -
R-5069 | H2O [cytosol] + ATP [cytosol] + molybdate [periplasm] → phosphate [cytosol] + ADP [cytosol] + molybdate [cytosol] | several | - | - | -
R-5071 | K+ [cytosol] + H+ [periplasm] → H+ [cytosol] + K+ [periplasm] | several | - | - | -
R-5072 | K+ [extracellular space] ⇌ K+ [periplasm] | several | - | - | -
R-5077 | Cu2+ [extracellular space] ⇌ Cu2+ [periplasm] | several | - | - | -
R-5078 | H2O [cytosol] + ATP [cytosol] + Cu2+ [periplasm] → phosphate [cytosol] + ADP [cytosol] + Cu2+ [cytosol] | several | - | - | -
R-5079 | H2O [cytosol] + ATP [cytosol] + Cu2+ [cytosol] → phosphate [cytosol] + ADP [cytosol] + Cu2+ [periplasm] | several | - | - | -
R-5080 | Mn2+ [extracellular space] ⇌ Mn2+ [periplasm] | several | - | - | -
R-5081 | H+ [periplasm] + Mn2+ [periplasm] → H+ [cytosol] + Mn2+ [cytosol] | several | - | - | -
R-5088 | Cl- [extracellular space] ⇌ Cl- [periplasm] | several | - | - | -
R-5089 | Cl- [periplasm] ⇌ Cl- [cytosol] | several | - | - | -
R-5085 | H2O [cytosol] + ATP [cytosol] + Cd2+ [cytosol] → phosphate [cytosol] + ADP [cytosol] + Cd2+ [periplasm] | several | - | - | -
R-5086 | Zn2+ [extracellular space] ⇌ Zn2+ [periplasm] | several | - | - | -
R-5087 | H2O [cytosol] + ATP [cytosol] + Zn2+ [periplasm] → phosphate [cytosol] + ADP [cytosol] + Zn2+ [cytosol] | several | - | - | -
R-5084 | H2O [cytosol] + ATP [cytosol] + Zn2+ [cytosol] → phosphate [cytosol] + ADP [cytosol] + Zn2+ [periplasm] | several | - | - | -
R-5073 | Mg2+ [extracellular space] ⇌ Mg2+ [periplasm] | several | - | - | -
R-5074 | H2O [cytosol] + ATP [cytosol] + Mg2+ [periplasm] → phosphate [cytosol] + ADP [cytosol] + Mg2+ [cytosol] | several | - | - | -
R-5091 | D-arabinose [extracellular space] ⇌ D-arabinose [periplasm] | several | - | - | -
R-5092 | L-arabinose [extracellular space] ⇌ L-arabinose [periplasm] | several | - | - | -
R-5093 | D-arabinonate [extracellular space] ⇌ D-arabinonate [periplasm] | several | - | - | -
R-5094 | L-arabinonate [extracellular space] ⇌ L-arabinonate [periplasm] | several | - | - | -
R-5095 | L-lyxose [extracellular space] ⇌ L-lyxose [periplasm] | several | - | - | -
R-5096 | D-xylose [extracellular space] ⇌ D-xylose [periplasm] | several | - | - | -
R-5097 | D-xylonate [extracellular space] ⇌ D-xylonate [periplasm] | several | - | - | -
R-5098 | L-lyxonate [extracellular space] ⇌ L-lyxonate [periplasm] | several | - | - | -
R-5099 | D-ribonate [extracellular space] ⇌ D-ribonate [periplasm] | several | - | - | -
R-5100 | 2-deoxy-D-ribonate [extracellular space] ⇌ 2-deoxy-D-ribonate [periplasm] | several | - | - | -
R-5102 | acetoacetate [extracellular space] ⇌ acetoacetate [periplasm] | several | - | - | -
R-5101 | acetoacetate [periplasm] → acetoacetate [cytosol] | several | - | - | -
R-5104 | propanoate [extracellular space] ⇌ propanoate [periplasm] | several | - | - | -
R-5103 | propanoate [periplasm] → propanoate [cytosol] | several | - | - | -
R-5105 | 3-O-b-D-galactopyranosyl-D-arabinose [extracellular space] ⇌ 3-O-b-D-galactopyranosyl-D-arabinose [periplasm] | several | - | - | -
R-5106 | 3-O-b-D-galactopyranosyl-D-arabinonate [extracellular space] ⇌ 3-O-b-D-galactopyranosyl-D-arabinonate [periplasm] | several | - | - | -
R-5108 | decanoate [extracellular space] ⇌ decanoate [periplasm] | several | - | - | -
R-5107 | decanoate [periplasm] → decanoate [cytosol] | several | - | - | -
R-5109 | methylamine [extracellular space] ⇌ methylamine [periplasm] | several | - | - | -
R-5110 | ethylamine [extracellular space] ⇌ ethylamine [periplasm] | several | - | - | -
R-5112 | ethanol [extracellular space] ⇌ ethanol [periplasm] | several | - | - | -
R-5113 | L-tartrate [extracellular space] ⇌ L-tartrate [periplasm] | several | - | - | -
R-5114 | L-tartrate [periplasm] → L-tartrate [cytosol] | several | - | - | -
R-5115 | glycerone [extracellular space] ⇌ glycerone [periplasm] | several | - | - | -
R-5116 | glycerone [periplasm] ⇌ glycerone [cytosol] | several | - | - | -
R-5117 | 1,2-propanediol [extracellular space] ⇌ 1,2-propanediol [periplasm] | several | - | - | -
R-0026 | H2O [cytosol] + poly-beta-hydroxybutyrate(n) [cytosol] → poly-beta-hydroxybutyrate(n-1) [external_Species] + (R)-3-hydroxybutanoate [cytosol] | several | - | - | -
R-0027 | poly-beta-hydroxybutyrate(n-1) [external_Species] + (R)-3-hydroxybutanoyl-CoA [cytosol] → CoA [cytosol] + poly-beta-hydroxybutyrate(n) [cytosol] | several | - | - | -
R-0436 | tRNA(Ala) [external_Species] + ATP [cytosol] + L-alanine [cytosol] → AMP [cytosol] + diphosphate [cytosol] + L-alanyl-tRNA(Ala) [cytosol] | several | - | - | -
R-0574 | iminoglycine [cytosol] + thiS-thiF-acyl-disulfide [cytosol] + L-tyrosine [cytosol] → thiF [external_Species] + thiS [external_Species] + 4-methyl-5-(b-hydroxyethyl)thiazole-phosphate [cytosol] | several | - | - | -
R-1004 | thiF [external_Species] + thiS-thiI-acyl-disulfide [cytosol] → thiI [external_Species] + thiS-thiF-acyl-disulfide [cytosol] | several | - | - | -
R-1002 | thiI [external_Species] + L-cysteine [cytosol] ⇌ thiI-persulfide [cytosol] + L-alanine [cytosol] | several | - | - | -
R-1001 | thiS [external_Species] + ATP [cytosol] → adenylated-thiS [cytosol] + diphosphate [cytosol] | several | - | - | -
R-5075 | Ca2+ [extracellular space] ⇌ Ca2+ [periplasm] | several | - | - | -
R-5076 | H2O [cytosol] + ATP [cytosol] + Ca2+ [periplasm] → phosphate [cytosol] + ADP [cytosol] + Ca2+ [cytosol] | several | - | - | -
R-5090 | Na+ [periplasm] + Ca2+ [cytosol] → Na+ [cytosol] + Ca2+ [extracellular space] | several | - | - | -

Subsystem: Transport